Pathway figure: Molecular mechanisms of SARS-CoV-2-induced pulmonary injury via apoptotic pathways
Paper: Innate immunity, therapeutic targets and monoclonal antibodies in SARS-CoV-2 infection. Mubashir Nazir, et al. PeerJ. 2025;13(NA). PMC12184675, F2
Possible Homo sapiens genes, matched automatically to the figure's text: TRADD, FADD, TRAF2, BAX

Caption: SARS-CoV-2 infection triggers multiple apoptotic pathways. The viral Orf3a protein activates PERK signaling, which upregulatesBak/Bax, leading to the activation ofcaspase-9 and intrinsic apoptotic pathways. Additionally, viral proteins Orf6, Orf7a, and NSP6 interact with host cellular components to activatedeath receptor-mediated extrinsic apoptosis, involving TRAF2, TRADD, FADD, RIP, and cIAPs, which facilitate the activation ofcaspase-8. Caspase-8 further promotes apoptosis by cleaving downstream effector caspases, ultimately resulting in widespreadlung epithelial cell deathandpulmonary injury. This mechanistic insight underscores the pathological impact of SARS-CoV-2 on lung tissues and highlights potential therapeutic targets to mitigate severe COVID-19 outcomes
